Regulated operon: ctaA
Species: Bacillus subtilis 168
Database: DBTBS 4.1

Genes
Genes Synonyms Direction Genome position Function COG ID
ctaA
- 1558034..1558954 COG1612O

Operon evidence: RNase protection hybridization
Reference: Mueller JP & Taber HW (1989)
Comments: The RNase protection hybridization shows that transcription ends in the TTTGGTCTTTTTT stretch.

Promoters

Binding factor Regulation Location Absolute position Binding seq.(cis-element) Experimental evidence
ResD Positive -108:-55 1559036..1559088 TACATTTTCCAGAAGCCGTCATTCTATTATATTTTTGTGAACAAAAGGCTCTG Paul S, et al. (2001): GS PE, in-vitro transcription assay
Zhang X & Hulett FM (2000): GS FT DP RG
Sun G, et al. (1996): DB
ResD Positive -2:+43 1558940..1558984 GCAGCAGTATGTTAAGAAGGTGAATATTGTATGAATAAAGCATTA Zhang X & Hulett FM (2000): GS FT DP RG
Sun G, et al. (1996): DB
SigA Promoter -39:+9 1558988..1559035 GGAATTGCCACAAAACACATATTCGCTTACACTTGGAACGTATATAAA Paul S, et al. (2001): PE, in-vitro transcription assay
SigE Promoter -47:+6 1558977..1559029 GCCACAAAACACATATTCGCTTACACTTGGAACGTATATAAAATTGCAGCAGT Paul S, et al. (2001): PE DB
Mueller JP & Taber HW (1989): S1

Terminator

Terminator sequence Absolute position Position from stop codon Free energy [kcal/mol] Downstream of
CATAAGGACTCAAGACCAAAGCCTTAGGCGGCTTTGGTCTTTTTTATGTCTTGT
             >>>>>>>>>>      <<<<<<<<<<
1558000..1558025
9..34
-19.2
ctaA
